IGKV1-17: pathway-derived functional interactions
Reactome functional interaction network. Organism: Homo sapiens.

IGKV1-17 acts on [catalysis, same complex, shared input] VAV2, VAV3.
IGKV1-17 acts on [catalysis] C2, C4A, C4B, GAB2, GRAP2, ITK, LAT, LAT2, LCP2, PRKCQ, RAC1, SHC1, TEC.
IGKV1-17 acts on and is acted on by [activation, catalysis, same complex, shared input] C1QA, C1QB, C1QC.
IGKV1-17 acts on and is acted on by [catalysis, same complex, shared input] BLNK, BTK, CD247, CD3G, CD79A, CD79B, FCGR1A, FCGR2A, FCGR3A, GRB2, IGHD, IGHG1, IGHG2, IGHG3, IGHG4, IGHM, IGHV, IGHV1-2, IGHV1-46, IGHV1-69, IGHV2-5, IGHV2-70, IGHV3-11, IGHV3-13, IGHV3-23, IGHV3-30, IGHV3-33, IGHV3-48, IGHV3-53, IGHV3-7, IGHV3-9, IGHV4-34, IGHV4-39, IGHV4-59, IGHV7-81, IGKC, NCK1, PLCG1, PLCG2, SH3KBP1, SOS1, VAV1.
IGKV1-17 acts on and is acted on by [catalysis, shared input] IGKV1-12, IGKV1-16, IGKV1-33, IGKV1-39, IGKV1-5, IGKV1D-12, IGKV1D-16, IGKV2-29, IGKV2-30, IGKV2D-28, IGKV2D-30, IGKV2D-40, IGKV3-11, IGKV3-15, IGKV3-20, IGKV3D-20, IGKV4-1, IGKV5-2, IGLC1, IGLC2, IGLC3, IGLC6, IGLC7, IGLV, IGLV1-40, IGLV1-44, IGLV1-47, IGLV1-51, IGLV2-11, IGLV2-14, IGLV2-23, IGLV2-8, IGLV3-1, IGLV3-19, IGLV3-21, IGLV3-25, IGLV3-27, IGLV6-57, IGLV7-43, V1-11, V1-13, V1-16, V1-20, V1-3, V1-5, V1-7, V1-9, V2-11, V2-15, V2-17, V2-19, V2-8, V3-2, V3-3, V3-4, V4-1, V4-2, V4-6, V5-1, V5-4, V5-6.
IGKV1-17 inhibits (-) and is acted on by [catalysis, inhibition, same complex] LYN.
IGKV1-17 inhibits (-) and is acted on by [catalysis, inhibition] BLK, FYN.
IGKV1-17 is acted on by [activation] CRP.
IGKV1-17 is acted on by [catalysis, inhibition, same complex, shared input] SYK.
IGKV1-17 is acted on by [catalysis] FGR, HCK, SRC, YES1.
IGKV1-17 is functionally linked, without direction, to [same complex, same reaction, shared input] CD22, PTPN6.
IGKV1-17 is functionally linked, without direction, to [same complex, shared input] CRK, DOCK1, ELMO1, ELMO2, FCAMR, FCER1A, FCER1G, FCGR2B, MS4A2, PIK3CA, PIK3CB, PIK3R1, PIK3R2, SERPING1.
IGKV1-17 is functionally linked, without direction, to [same complex] AMBP, C1R, C1S, IGHA1, IGHA2, IGHE, JCHAIN.
IGKV1-17 is functionally linked, without direction, to [shared input] ACTR2, ACTR3, ARPC1A, ARPC1B, ARPC2, ARPC3, ARPC4, ARPC5, MYH2, MYO1C.